Curated chemical-gene interactions, Comparative Toxicogenomics Database (part 7 of 8)
Organism: Homo sapiens

- the compound inhibits the reaction [VEGFA protein results in increased cell migration], in Human Umbilical Vein Endothelial Cells (PMID 25230992, 25447407)
- the compound results in decreased cell migration, in Human Umbilical Vein Endothelial Cells (PMID 25230992)
- the compound results in decreased cell migration, in PC-3 Cells (PMID 38348716)
- the compound results in decreased cell migration, in Prostate, Cell Line, Tumor (PMID 38348716)
- AR protein affects the reaction [[the compound co-treated with Quercetin] results in decreased cell population proliferation], in Pancreas, Cell Line, Tumor (PMID 27132804)
- bicalutamide promotes the reaction [[the compound co-treated with Quercetin] results in decreased cell population proliferation], in Pancreas, Cell Line, Tumor (PMID 27132804)
- Bortezomib promotes the reaction [the compound results in decreased cell population proliferation], in Plasma Cells, Cell Line, Tumor (PMID 19383353)
- Calcitriol promotes the reaction [the compound results in decreased cell population proliferation], in HL-60 Cells (PMID 9112257)
- Copper promotes the reaction [the compound results in decreased cell population proliferation], in Cell Line, Tumor (PMID 20944094)
- the compound affects cell population proliferation, in Keratinocytes, Cell Line, Transformed (PMID 23710286)
- the compound affects cell population proliferation, in Prostate, Cell Line, Tumor (PMID 18946510)
- the compound affects cell population proliferation, in Breast, Cell Line, Tumor (PMID 18946510)
- the compound affects cell population proliferation, in Brain, Cell Line, Tumor (PMID 18946510)
- the compound analog results in decreased cell population proliferation, in Ovary, Cell Line, Tumor (PMID 25866362)
- the compound analog results in decreased cell population proliferation, in Hep G2 Cells (PMID 26409325)
- [the compound co-treated with Arsenic Trioxide] results in decreased cell population proliferation, in Prostate, Cell Line, Tumor (PMID 35487055)
- [the compound co-treated with Arsenic Trioxide] results in decreased cell population proliferation, in PC-3 Cells (PMID 35487055)
- [the compound co-treated with Quercetin] results in decreased cell population proliferation, in Pancreas, Cell Line, Tumor (PMID 27132804)
- the compound inhibits the reaction [bisphenol A results in increased cell population proliferation], in MCF-7 Cells (PMID 24831732)
- the compound inhibits the reaction [Dihydrotestosterone results in increased cell population proliferation], in Prostate, Cell Line, Tumor (PMID 21134073)
- the compound inhibits the reaction [IGF1 protein promotes the reaction [Estradiol results in increased cell population proliferation]], in MCF-7 Cells (PMID 17458902)
- the compound inhibits the reaction [nickel monoxide analog results in decreased cell population proliferation], in Lung, Epithelial Cells, Cell Line (PMID 22273695)
- the compound inhibits the reaction [nickel monoxide analog results in decreased cell population proliferation], in MCF-7 Cells (PMID 22273695)
- the compound inhibits the reaction [Nicotine results in increased cell population proliferation], in Lung, Epithelial Cells, Cell Line, Tumor (PMID 20727180)
- the compound inhibits the reaction [Particulate Matter results in decreased cell population proliferation], in Lung, Epithelial Cells, Cell Line (PMID 22273695)
- the compound inhibits the reaction [Particulate Matter results in decreased cell population proliferation], in MCF-7 Cells (PMID 22273695)
- the compound inhibits the reaction [quinocetone results in decreased cell population proliferation], in Hepatocytes, Cell Line, Transformed (PMID 27375190)
- the compound inhibits the reaction [sodium arsenite results in decreased cell population proliferation], in Keratinocytes, Cell Line, Transformed (PMID 23710286)
- the compound inhibits the reaction [Tretinoin results in decreased cell population proliferation], in Retina, Cell Line, Tumor (PMID 12795836)
- the compound inhibits the reaction [VEGFA protein results in increased cell population proliferation], in Human Umbilical Vein Endothelial Cells (PMID 25230992)
- the compound promotes the reaction [Calcitriol results in decreased cell population proliferation], in HL-60 Cells (PMID 9112257)
- the compound promotes the reaction [Tretinoin results in decreased cell population proliferation], in HL-60 Cells (PMID 9112257)
- the compound results in decreased cell population proliferation, in Uterus, Muscle, Smooth, Cell Line, Tumor (PMID 21450334)
- the compound results in decreased cell population proliferation, in Plasma Cells, Cell Line, Tumor (PMID 19383353)
- the compound results in decreased cell population proliferation, in Bone Marrow, Stromal Cells (PMID 19383353)
- the compound results in decreased cell population proliferation, in Larynx, Cell Line, Tumor (PMID 15120608)
- the compound results in decreased cell population proliferation, in Prostate, Cell Line, Tumor (PMID 21134073, 35487055)
- the compound results in decreased cell population proliferation, in HL-60 Cells (PMID 9112257)
- the compound results in decreased cell population proliferation, in Retinal Pigment Epithelium, Cells, Cultured (PMID 23555722)
- the compound results in decreased cell population proliferation, in MCF-7 Cells (PMID 21830815, 24365254)
- the compound results in decreased cell population proliferation, in HeLa Cells (PMID 21830815)
- the compound results in decreased cell population proliferation, in Aorta, Muscle, Smooth, Cells, Cultured (PMID 25644192)
- the compound results in decreased cell population proliferation, in Cell Line, Tumor (PMID 20944094)
- the compound results in decreased cell population proliferation, in Hep G2 Cells (PMID 26409325)
- the compound results in decreased cell population proliferation, in Human Umbilical Vein Endothelial Cells (PMID 25230992)
- the compound results in decreased cell population proliferation, in Stomach, Cell Line, Tumor (PMID 31958483)
- the compound results in decreased cell population proliferation, in Kidney, Cell Line, Tumor (PMID 33582110)
- the compound results in decreased cell population proliferation, in Esophagus, Cell Line, Tumor (PMID 37471645)
- the compound results in decreased cell population proliferation, in PC-3 Cells (PMID 35487055, 38348716)
- the compound results in increased cell population proliferation, in Retinal Pigment Epithelium, Cells, Cultured (PMID 23555722)
- Dihydrotestosterone inhibits the reaction [[the compound co-treated with Quercetin] results in decreased cell population proliferation], in Pancreas, Cell Line, Tumor (PMID 27132804)
- MIR532 affects the reaction [the compound results in decreased cell population proliferation], in Esophagus, Cell Line, Tumor (PMID 37471645)
- NRIP1 mRNA alternative form inhibits the reaction [the compound results in decreased cell population proliferation], in Esophagus, Cell Line, Tumor (PMID 37471645)
- Tretinoin promotes the reaction [the compound results in decreased cell population proliferation], in HL-60 Cells (PMID 9112257)
- zinc protoporphyrin inhibits the reaction [the compound inhibits the reaction [quinocetone results in decreased cell population proliferation]], in Hepatocytes, Cell Line, Transformed (PMID 27375190)
- the compound inhibits the reaction [Hypochlorous Acid results in decreased cell redox homeostasis], in Erythrocytes (PMID 36924976)
- the compound affects cellular chemical homeostasis, in B-Lymphocytes, Cell Line, Tumor, Intracellular Space (PMID 34675983)
- [the compound affects cellular chemical homeostasis] which results in increased abundance of Arsenic Trioxide, in B-Lymphocytes, Cell Line, Tumor, Intracellular Space (PMID 34675983)
- the compound inhibits the reaction [[Firemaster BP-6 affects cellular iron ion homeostasis] which results in increased abundance of Iron], in Liver, Cell Line, Transformed (PMID 39934342)
- 3-methyladenine promotes the reaction [the compound results in decreased cellular metabolic process], in Thyroid Gland, Cell Line, Tumor (PMID 34634291)
- Arsenic Trioxide promotes the reaction [the compound results in decreased cellular metabolic process], in Bone Marrow, Macrophages, Cell Line, Tumor (PMID 36352148)
- [[Calcitriol co-treated with the compound] results in increased susceptibility to Paclitaxel] promotes the reaction [Paclitaxel results in decreased cellular metabolic process], in MCF-7 Cells (PMID 31628941)
- the compound inhibits the reaction [APP protein alternative form results in decreased cellular metabolic process], in PC12 Cells (PMID 31194956)
- the compound inhibits the reaction [Firemaster BP-6 results in decreased cellular metabolic process], in Liver, Cell Line, Transformed (PMID 39934342)
- the compound inhibits the reaction [tert-Butylhydroperoxide results in decreased cellular metabolic process], in Endothelial Cells, Cell Line, Transformed (PMID 38272317)
- the compound promotes the reaction [Arsenic Trioxide results in decreased cellular metabolic process], in B-Lymphocytes, Cell Line, Tumor (PMID 34675983)
- the compound results in decreased cellular metabolic process, in Thyroid Gland, Cell Line, Tumor (PMID 30935902, 34634291)
- the compound results in decreased cellular metabolic process, in MCF-7 Cells (PMID 31628941)
- the compound results in decreased cellular metabolic process, in Stomach, Cell Line, Tumor (PMID 31958483)
- the compound results in decreased cellular metabolic process, in Kidney, Cell Line, Tumor (PMID 33582110)
- the compound results in decreased cellular metabolic process, in Esophagus, Cell Line, Tumor (PMID 37471645)
- the compound results in decreased cellular metabolic process, in Bone Marrow, Macrophages, Cell Line, Tumor (PMID 36352148)
- the compound results in decreased cellular metabolic process, in PC-3 Cells (PMID 38348716)
- the compound results in decreased cellular metabolic process, in Prostate, Cell Line, Tumor (PMID 38229314, 38348716)
- [the compound results in increased susceptibility to Paclitaxel] promotes the reaction [Paclitaxel results in decreased cellular metabolic process], in MCF-7 Cells (PMID 31628941)
- MIR532 affects the reaction [the compound results in decreased cellular metabolic process], in Esophagus, Cell Line, Tumor (PMID 37471645)
- NRIP1 mRNA alternative form inhibits the reaction [the compound results in decreased cellular metabolic process], in Esophagus, Cell Line, Tumor (PMID 37471645)
- [piperine co-treated with the compound] results in decreased cellular metabolic process, in Thyroid Gland, Cell Line, Tumor (PMID 30935902)
- Sirolimus promotes the reaction [the compound results in decreased cellular metabolic process], in Thyroid Gland, Cell Line, Tumor (PMID 34634291)
- U 0126 inhibits the reaction [the compound results in decreased cellular metabolic process], in Thyroid Gland, Cell Line, Tumor (PMID 34634291)
- [Vitamin E co-treated with the compound] results in decreased cellular metabolic process, in Thyroid Gland, Cell Line, Tumor (PMID 30935902)
- the compound analog results in increased cellular response to DNA damage stimulus, in Hep G2 Cells (PMID 26409325)
- the compound inhibits the reaction [Formaldehyde results in increased cellular response to DNA damage stimulus], in A549 Cells (PMID 23059809)
- the compound results in increased cellular response to DNA damage stimulus, in Aorta, Muscle, Smooth, Cells, Cultured (PMID 25644192)
- the compound results in increased cellular response to DNA damage stimulus, in Thyroid Gland, Cell Line, Tumor, Cell Nucleus (PMID 30935902)
- [piperine co-treated with the compound] results in increased cellular response to DNA damage stimulus, in Thyroid Gland, Cell Line, Tumor, Cell Nucleus (PMID 30935902)
- [Vitamin E co-treated with the compound] results in increased cellular response to DNA damage stimulus, in Thyroid Gland, Cell Line, Tumor, Cell Nucleus (PMID 30935902)
- the compound inhibits the reaction [Oxygen deficiency affects cellular response to hypoxia], in MCF-7 Cells (PMID 23452621)
- the compound affects cellular response to ionizing radiation, in MCF-7 Cells (PMID 23452621)
- the compound results in increased chemotaxis, in Retinal Pigment Epithelium, Cells, Cultured (PMID 23555722)
- [the compound results in increased expression of and results in increased activity of HMOX1 protein] inhibits the reaction [Lipopolysaccharides results in increased cytokine production involved in inflammatory response], in Monocytes (PMID 18357586)
- the compound inhibits the reaction [Cisplatin results in increased detection of oxidative stress], in HEK293 Cells (PMID 24113306)
- the compound inhibits the reaction [quinocetone results in increased detection of oxidative stress], in Hepatocytes, Cell Line, Transformed (PMID 27375190)
- the compound inhibits the reaction [Vehicle Emissions promotes the reaction [Cisplatin results in increased detection of oxidative stress]], in HEK293 Cells (PMID 24113306)
- the compound inhibits the reaction [Vehicle Emissions results in increased detection of oxidative stress], in HEK293 Cells (PMID 24113306)
- the compound results in increased DNA hypomethylation, in Blood, Cell Line, Tumor (PMID 27132804)
- the compound results in increased DNA hypomethylation, in Pancreas, Cell Line, Tumor (PMID 27132804)
- [Quercetin co-treated with the compound] results in increased DNA hypomethylation, in Pancreas, Cell Line, Tumor (PMID 27132804)
- the compound inhibits the reaction [1-Methyl-4-phenylpyridinium results in increased dopamine metabolic process], in Neural Stem Cells, Cell Line, Tumor (PMID 30463061)
- the compound inhibits the reaction [[1-Methyl-4-phenylpyridinium results in increased dopamine metabolic process] which results in decreased abundance of Dopamine], in Neural Stem Cells, Cell Line, Tumor (PMID 30463061)
- the compound results in decreased endoplasmic reticulum cisternal network maintenance, in Neuroglia, Cell Line, Tumor (PMID 29723631)
- the compound analog inhibits the reaction [VEGFA protein results in increased endothelial tube morphogenesis], in Human Umbilical Vein Endothelial Cells (PMID 20554536)
- [the compound affects mitotic cell cycle process] which results in increased G0 to G1 transition, in PC-3 Cells (PMID 35487055)
- [[the compound co-treated with Arsenic Trioxide] affects mitotic cell cycle process] which results in increased G0 to G1 transition, in Bone Marrow, Macrophages, Cell Line, Tumor (PMID 36352148)
- [[the compound co-treated with Arsenic Trioxide] affects mitotic cell cycle process] which results in increased G0 to G1 transition, in PC-3 Cells (PMID 35487055)
- [[the compound co-treated with Arsenic Trioxide] affects mitotic cell cycle process] which results in increased G0 to G1 transition, in Prostate, Cell Line, Tumor (PMID 35487055)
- [[Vitamin E co-treated with the compound] results in increased negative regulation of mitotic cell cycle] which results in decreased G0 to G1 transition, in Thyroid Gland, Cell Line, Tumor (PMID 30935902)
- [[the compound co-treated with Arsenic Trioxide] affects mitotic cell cycle process] which results in decreased G2/M transition of mitotic cell cycle, in Bone Marrow, Macrophages, Cell Line, Tumor (PMID 36352148)
- [the compound results in increased negative regulation of mitotic cell cycle] which results in increased G2/M transition of mitotic cell cycle, in Thyroid Gland, Cell Line, Tumor (PMID 30935902)
- [[piperine co-treated with the compound] results in increased negative regulation of mitotic cell cycle] which results in increased G2/M transition of mitotic cell cycle, in Thyroid Gland, Cell Line, Tumor (PMID 30935902)
- [[Vitamin E co-treated with the compound] results in increased negative regulation of mitotic cell cycle] which results in increased G2/M transition of mitotic cell cycle, in Thyroid Gland, Cell Line, Tumor (PMID 30935902)
- the compound inhibits the reaction [bisphenol A results in decreased glucose catabolic process], in Hepatocytes, Cell Line (PMID 29793316)
- the compound inhibits the reaction [Cisplatin promotes the reaction [Vehicle Emissions results in decreased glutathione biosynthetic process]], in HEK293 Cells (PMID 24113306)
- the compound inhibits the reaction [Cisplatin results in decreased glutathione biosynthetic process], in HEK293 Cells (PMID 24113306)
- the compound inhibits the reaction [nickel monoxide analog results in decreased glutathione biosynthetic process], in Lung, Epithelial Cells, Cell Line (PMID 22273695)
- the compound inhibits the reaction [nickel monoxide analog results in decreased glutathione biosynthetic process], in MCF-7 Cells (PMID 22273695)
- the compound inhibits the reaction [Particulate Matter results in decreased glutathione biosynthetic process], in Lung, Epithelial Cells, Cell Line (PMID 22273695)
- the compound inhibits the reaction [Particulate Matter results in decreased glutathione biosynthetic process], in MCF-7 Cells (PMID 22273695)
- the compound inhibits the reaction [quinocetone results in decreased glutathione biosynthetic process], in Hepatocytes, Cell Line, Transformed (PMID 27375190)
- the compound inhibits the reaction [Vehicle Emissions promotes the reaction [Cisplatin results in decreased glutathione biosynthetic process]], in HEK293 Cells (PMID 24113306)
- the compound inhibits the reaction [Vehicle Emissions results in decreased glutathione biosynthetic process], in HEK293 Cells (PMID 24113306)
- the compound results in decreased glutathione biosynthetic process, in Hep G2 Cells (PMID 27041069)
- the compound results in decreased glutathione biosynthetic process, in Breast, Cell Line, Tumor (PMID 18946510)
- the compound results in decreased glutathione biosynthetic process, in Brain, Cell Line, Tumor (PMID 18946510)
- the compound affects glutathione metabolic process, in Caco-2 Cells (PMID 22830632)
- [the compound affects glutathione metabolic process] which results in increased abundance of Glutathione, in Caco-2 Cells (PMID 22830632)
- the compound inhibits the reaction [[Firemaster BP-6 affects glutathione metabolic process] which results in decreased abundance of Glutathione], in Liver, Cell Line, Transformed (PMID 39934342)
- the compound inhibits the reaction [Cisplatin results in decreased glutathione peroxidase activity], in HEK293 Cells (PMID 24113306)
- the compound inhibits the reaction [Formaldehyde results in decreased glutathione peroxidase activity], in A549 Cells (PMID 23059809)
- the compound inhibits the reaction [Vehicle Emissions promotes the reaction [Cisplatin results in decreased glutathione peroxidase activity]], in HEK293 Cells (PMID 24113306)
- the compound inhibits the reaction [Vehicle Emissions results in decreased glutathione peroxidase activity], in HEK293 Cells (PMID 24113306)
- the compound inhibits the reaction [Hypochlorous Acid results in increased hemoglobin catabolic process], in Erythrocytes (PMID 36924976)
- the compound results in decreased histone acetyltransferase activity, in Hep G2 Cells (PMID 27041069)
- the compound results in decreased histone deacetylase activity, in Hep G2 Cells (PMID 27041069)
- the compound inhibits the reaction [bisphenol A results in increased JNK cascade], in Hepatocytes, Cell Line (PMID 29793316)
- the compound results in increased lactate dehydrogenase activity, in Breast, Cell Line, Tumor (PMID 18946510)
- the compound inhibits the reaction [Formaldehyde results in increased lipid catabolic process], in A549 Cells (PMID 23059809)
- the compound inhibits the reaction [nickel monoxide analog results in increased lipid catabolic process], in Lung, Epithelial Cells, Cell Line (PMID 22273695)
- the compound inhibits the reaction [nickel monoxide analog results in increased lipid catabolic process], in MCF-7 Cells (PMID 22273695)
- the compound inhibits the reaction [Particulate Matter results in increased lipid catabolic process], in Lung, Epithelial Cells, Cell Line (PMID 22273695)
- the compound inhibits the reaction [Particulate Matter results in increased lipid catabolic process], in MCF-7 Cells (PMID 22273695)
- the compound inhibits the reaction [quinocetone results in increased lipid catabolic process], in Hepatocytes, Cell Line, Transformed (PMID 27375190)
- the compound inhibits the reaction [malondialdehyde-low density lipoprotein, human results in increased lipid droplet formation], in THP-1 Cells (PMID 33952798)
- the compound inhibits the reaction [bisphenol A results in increased lipid oxidation], in Hepatocytes, Cell Line (PMID 29793316)
- the compound inhibits the reaction [[bisphenol A results in increased lipid oxidation] which results in increased abundance of Malondialdehyde], in Hepatocytes, Cell Line (PMID 29793316)
- the compound inhibits the reaction [[Firemaster BP-6 results in increased lipid oxidation] which results in increased abundance of Malondialdehyde], in Liver, Cell Line, Transformed (PMID 39934342)
- the compound inhibits the reaction [Copper results in increased lipoprotein lipid oxidation] (PMID 23386263)
- the compound inhibits the reaction [Tetradecanoylphorbol Acetate results in increased low-density lipoprotein particle clearance] (PMID 23386263)
- the compound results in decreased low-density lipoprotein particle clearance, in Macrophages, Cell Line, Tumor (PMID 23386263)
- the compound results in increased lysosomal lumen pH elevation, in A549 Cells, Endosomes (PMID 34138966)
- the compound inhibits the reaction [Nicotine results in increased MAPK cascade], in Lung, Epithelial Cells, Cell Line, Tumor (PMID 20727180)
- [[Polystyrenes results in increased abundance of Microplastics] which affects metabolic process] which results in increased abundance of the compound, in Liver, Epithelial Cells, Cell Line, Transformed (PMID 38065500)
- the compound affects mitotic cell cycle process, in PC-3 Cells (PMID 35487055)
- [the compound co-treated with Arsenic Trioxide] affects mitotic cell cycle process, in Bone Marrow, Macrophages, Cell Line, Tumor (PMID 36352148)
- [the compound co-treated with Arsenic Trioxide] affects mitotic cell cycle process, in PC-3 Cells (PMID 35487055)
- [the compound co-treated with Arsenic Trioxide] affects mitotic cell cycle process, in Prostate, Cell Line, Tumor (PMID 35487055)
- [[the compound co-treated with Arsenic Trioxide] affects mitotic cell cycle process] which results in decreased mitotic S phase, in Bone Marrow, Macrophages, Cell Line, Tumor (PMID 36352148)
- [the compound results in increased negative regulation of mitotic cell cycle] which results in decreased mitotic S phase, in Thyroid Gland, Cell Line, Tumor (PMID 30935902)
- [[piperine co-treated with the compound] results in increased negative regulation of mitotic cell cycle] which results in decreased mitotic S phase, in Thyroid Gland, Cell Line, Tumor (PMID 30935902)
- the compound affects mitotic spindle organization, in Kidney, Cell Line, Tumor (PMID 33582110)
- the compound inhibits the reaction [Furazolidone results in increased negative regulation of cell growth], in Hepatocytes (PMID 27996348)
- the compound inhibits the reaction [quinocetone results in increased negative regulation of cell growth], in Hepatocytes (PMID 25996037)
- [the compound binds to 4-bis(2-chloroethyl)aminobenzaldehyde] which results in increased negative regulation of cell migration, in Mammary Glands, Human, Cell Line, Tumor (PMID 33617879)
- the compound results in increased negative regulation of cell migration, in Mammary Glands, Human, Cell Line, Tumor (PMID 33617879)
- 3-methyladenine inhibits the reaction [the compound results in increased negative regulation of cell population proliferation], in A549 Cells (PMID 36640941)
- benzoylcarbonyl-aspartyl-glutamyl-valyl-aspartyl-fluoromethyl ketone inhibits the reaction [the compound results in increased negative regulation of cell population proliferation], in Skin, Melanocytes, Cell Line, Tumor (PMID 34994998)
- benzyloxycarbonyl-leucyl-glutamyl-histidyl-aspartic acid fluoromethyl ketone inhibits the reaction [the compound results in increased negative regulation of cell population proliferation], in Skin, Melanocytes, Cell Line, Tumor (PMID 34994998)
- benzyloxycarbonylvalyl-alanyl-aspartyl fluoromethyl ketone inhibits the reaction [the compound results in increased negative regulation of cell population proliferation], in Skin, Melanocytes, Cell Line, Tumor (PMID 34994998)
- [the compound binds to 4-bis(2-chloroethyl)aminobenzaldehyde] which results in increased negative regulation of cell population proliferation, in Mammary Glands, Human, Cell Line, Tumor (PMID 33617879)
- [the compound binds to 4-bis(2-chloroethyl)aminobenzaldehyde] which results in increased negative regulation of cell population proliferation, in HT29 Cells (PMID 33617879)
- the compound inhibits the reaction [1-Methyl-4-phenylpyridinium results in increased negative regulation of cell population proliferation], in Neural Stem Cells, Cell Line, Tumor (PMID 30463061)
- the compound results in increased negative regulation of cell population proliferation, in Hepatocytes, Cell Line (PMID 29793316)
- the compound results in increased negative regulation of cell population proliferation, in HEK293 Cells (PMID 29555536, 33617879)
- the compound results in increased negative regulation of cell population proliferation, in Mammary Glands, Human, Cell Line, Tumor (PMID 33617879)
- the compound results in increased negative regulation of cell population proliferation, in HT29 Cells (PMID 33617879)
- the compound results in increased negative regulation of cell population proliferation, in Urinary Bladder, Cell Line, Tumor (PMID 34291863)
- the compound results in increased negative regulation of cell population proliferation, in Urinary Bladder, Epithelial Cells, Cell Line, Transformed (PMID 34291863)
- the compound results in increased negative regulation of cell population proliferation, in Skin, Melanocytes, Cell Line, Tumor (PMID 34994998)
- the compound results in increased negative regulation of cell population proliferation, in A549 Cells (PMID 36640941)
- Gefitinib promotes the reaction [the compound results in increased negative regulation of cell population proliferation], in Skin, Melanocytes, Cell Line, Tumor (PMID 34994998)
- Sirolimus inhibits the reaction [the compound results in increased negative regulation of cell population proliferation], in A549 Cells (PMID 36640941)
- the compound results in increased negative regulation of ERK1 and ERK2 cascade, in Skin, Melanocytes, Cell Line, Tumor (PMID 34994998)
- the compound inhibits the reaction [quinocetone results in increased negative regulation of glutathione biosynthetic process], in Hepatocytes (PMID 25996037)
- the compound inhibits the reaction [Hypochlorous Acid results in increased negative regulation of hydrogen peroxide biosynthetic process], in Erythrocytes (PMID 36924976)

Compound: Curcumin (MeSH D003474)
